A KEGG ortholog group

Pathways:
Pyruvate metabolism (map00620)
Metabolic pathways (map01100)

Name of this ortholog: L-lactate dehydrogenase (quinone)
KEGG ortholog K29125
Symbol: lldD, lctD
EC: 1.1.5.15

Genes in model organisms:
Escherichia coli K-12 MG1655: lldD
